Reactions and enzymes of one metabolic pathway
1. chlorophyll + H2O = phytol + chlorophyllide
   enzyme: chlorophyllase (EC 3.1.1.14) [Arabidopsis thaliana CLH1, CLH2]
   note: natural substrates
   ids: KEGG R05618; MetaCyc CHLOROPHYLLASE-RXN,RXN-7738; SABIO-RK 12703,5216; BRENDA BR10645,BS363953
2. chlorophyllide a + 2 H+ = pheophorbide a + Mg2+
   enzyme: magnesium dechelatase (EC 4.99.1.10) [Arabidopsis thaliana SGR1, SGR2, SGRL]
   note: natural substrates
   ids: KEGG R09033; MetaCyc RXN-7739; BRENDA BR52077
3. pheophorbide a = pyropheophorbide a
   enzyme: no enzyme assigned
   note: natural substrates
   ids: MetaCyc RXN-13940
Gene names in square brackets are Swiss-Prot proteins with that EC number.

Pathway: chlorophyll a degradation III (MetaCyc pathway; reactions matched in BKMS-react)